Regulation of Signal Transduction by DJ-1
Regulation of Signal Transduction by DJ-1. Stephanie E. Oh, et al. Adv Exp Med Biol. ;1037:97-131. PMC5821264, F1

DJ-1 activates the extracellular signal-regulated kinase (ERK1/2) pathway and the phosphatidylinositol-3-kinase (PI3K)/Akt pathway to mediate cell survival, proliferation, and autophagy. It can also activate androgen receptor (AR) signaling to induce transcription of genes necessary for male reproductive function. [Activation is indicated by pointed green arrows] DJ-1 can inhibit apoptosis signal-regulating kinase 1 (ASK1) activation as well as MEKK1 activation of downstream apoptotic cascades. [Inhibition is indicated by blunted red arrows]EMT, epithelial-mesenchymal transition

Automatic matches of the figure's words to Homo sapiens gene names (unchecked): AR, GSK3B, MTOR, MMP9, MMP2
